CDK15 (Homo sapiens): relations recorded in HumanCyc
Pathway Commons derived these pairs by rule from the database's reactions. Any PMIDs belong to those reactions, and may not test the pair.

CDK15 catalyses a step that follows the step catalysed by OGA [PMID 11788610].